Organism: Marinomonas sp. (strain MWYL1)

Member: Uronate isomerase, gene uxaC (Mmwyl1_2780), UniProt A6VZ14, EC 5.3.1.12
  D-glucuronate = D-fructuronate [RHEA:13049]
  aldehydo-D-galacturonate = keto-D-tagaturonate [RHEA:27702]
  Evidence for the pathway: by sequence model
Member: Mannonate dehydratase, gene uxuA (Mmwyl1_2778), UniProt A6VZ12, EC 4.2.1.8
  D-mannonate = 2-dehydro-3-deoxy-D-gluconate + H2O [RHEA:20097]
  Cofactors: Fe(2+), Mn(2+)
  Evidence for the pathway: by sequence model

Pathway: pentose and glucuronate interconversion (carbohydrate metabolism) in Marinomonas sp. (strain MWYL1).
